MNXR160508: Formation of 1-Linoleoylglycerophosphoethanolamine (Delta 9, 12) by Phospholipase A2

Reaction: phosphatidylethanolamine (MNXM115) + H2O (WATER) = R total 2 position (MNXM739609) + 1-Linoleoylglycerophosphoethanolamine (Delta 9,12) (MNXM744829)
Not balanced or not checked.

The same reaction in each source database:
- BiGG PELINL_HSPLA2 (Formation of 1-Linoleoylglycerophosphoethanolamine (Delta 9, 12) by Phospholipase A2): H+ + R total 2 position + 1-Linoleoylglycerophosphoethanolamine (Delta 9,12) = H2O H2O + Phosphatidylethanolamine (homo sapiens)
